MNXR186982: reaction in the MetaNetX namespace

Reaction: geranylgeranyl bacteriochlorophyllide b + H(+) + NADPH = dihydrogeranylgeranyl bacteriochlorophyllide b + NADP(+)
Mass and charge balanced.
Compounds:
- geranylgeranyl bacteriochlorophyllide b (MNXM1100425; seedM:cpd31745), C55H66MgN4O6, charge 0, SMILES C/C=C1/C2=CC3=C(C)C4=C5C(=C6[C@@H](CCC(=O)OC/C=C(\C)CC/C=C(\C)CC/C=C(\C)CCC=C(C)C)[C@H](C)C7=CC8=C(C)C(C(C)=O)=C9C=C([C@@H]1C)N2[Mg](N89)(N35)N76)[C@@H](C(=O)OC)C4=O
- H(+) (MNXM1; mnx:PROTON), H, charge 1, SMILES [H+]
- NADPH (MNXM738702; chebi:57783), C21H26N7O17P3, charge -4, SMILES NC(=O)C1=CN([C@@H]2O[C@H](COP(=O)([O-])OP(=O)([O-])OC[C@H]3O[C@@H](N4C=NC5=C4N=CN=C5N)[C@H](OP(=O)([O-])[O-])[C@@H]3O)[C@@H](O)[C@H]2O)C=CC1
- dihydrogeranylgeranyl bacteriochlorophyllide b (MNXM1100799; seedM:cpd34751), C55H68MgN4O6, charge 0, SMILES C/C=C1/C2=CC3=C(C)C4=C5C(=C6[C@@H](CCC(=O)OC/C=C(\C)CCC[C@H](C)CC/C=C(\C)CCC=C(C)C)[C@H](C)C7=CC8=C(C)C(C(C)=O)=C9C=C([C@@H]1C)N2[Mg](N89)(N35)N76)[C@@H](C(=O)OC)C4=O
- NADP(+) (MNXM5; chebi:58349), C21H25N7O17P3, charge -3, SMILES NC(=O)C1=CC=C[N+]([C@@H]2O[C@H](COP(=O)([O-])OP(=O)([O-])OC[C@H]3O[C@@H](N4C=NC5=C4N=CN=C5N)[C@H](OP(=O)([O-])[O-])[C@@H]3O)[C@@H](O)[C@H]2O)=C1

The same reaction in each source database:
- ModelSEED rxn46635: NADP + dihydrogeranylgeranyl bacteriochlorophyllide b = NADPH + H+ + geranylgeranyl bacteriochlorophyllide b
